Chorismate synthase (gene AROC, UniProt Q1JCG6, HMDBP12891); also called CS, 5-enolpyruvylshikimate-3-phosphate phospholyase

Organism: Streptococcus pyogenes MGAS2096
EC: 4.2.3.5
Specific function: Catalyzes the anti-1,4-elimination of the C-3 phosphate and the C-6 proR hydrogen from 5-enolpyruvylshikimate-3-phosphate (EPSP) to yield chorismate, which is the branch point compound that serves as the starting substrate for the three terminal pathways of aromatic amino acid biosynthesis. This reaction introduces a second double bond into the aromatic ring system.
Domains: Chorismate_synt (PF01264)

Pathways:
Biosynthesis of amino acids (map01230); Biosynthesis of secondary metabolites (map01110); chorismate biosynthesis; Phenylalanine, tyrosine and tryptophan biosynthesis (map00400)

Associated metabolites:
D-Erythrose

Gene Ontology:
Biological process: cellular amino acid biosynthetic process; aromatic amino acid family biosynthetic process; chorismate biosynthetic process
Molecular function: chorismate synthase activity

References:
PMID 16636287